Transcription factor: PARP9 (poly(ADP-ribose) polymerase family member 9)
Species: Homo sapiens
Database: CollecTRI
Content: signed transcription factor to target gene interactions collected from curated and text-mined resources

Repressed targets (1):
- PARP14 (poly(ADP-ribose) polymerase family member 14): GOA; PMID 27796300
